Reaction: H2O + 2-Hydroxy-3-carboxybenzalpyruvate <-> Pyruvate + 3-Formylsalicylic acid (SABIO-RK)